Candidate Homo sapiens genes, from OCR of the figure and alias matching: IL1A, IL1B, NFKB1, ASPRV1, FOXO3, TP53, TP63, TP73, CDKN1A, TCEAL1, NSG1, H3P16, JUN

Caption: The NF‐κB/FOXO3a/c‐JUN signalling pathway plays a key role in regulating osteogenic differentiation in the aged periodontium under an inflammatory microenvironment. During the ageing process, increased levels of SASP factors lead to elevated NF‐κB expression, which in turn inhibits FOXO3a expression. Decreased FOXO3a levels result in decreased c‐JUN expression, ultimately reducing the osteogenic capacity of the aged periodontium. Upon exposure to external inflammatory stimulation, the NF‐κB pathway becomes activated, leading to NF‐κB phosphorylation and its translocation into the nucleus. NF‐κB phosphorylation leads to an increase in FOXO3a phosphorylation, resulting in increased c‐JUN expression. Moreover, the increased phosphorylation of FOXO3a triggers increased c‐JUN expression levels. In this process, senescence markers such as p53 and p21 are also upregulated, with p21 regulating osteogenesis in conjunction with c‐JUN. Elevated p21 levels further reduce the osteogenic potential of the aged periodontium under inflammatory conditions. (Created and approved by BioRender.)
Paper: Inflammation Affects the Osteogenic Differentiation of Aged Periodontal Ligament Cells via NF‐κB/FOXO3a/c‐JUN Signalling. Luying Zhu, et al. J Periodontal Res. 2025 Sep 17;61(3). PMC13140784, F6
Pathway figure: NF‐KB/FOXO3a/c‐JUN signalling pathway plays a key role in regulating osteogenic differentiation in the aged periodontium under an inflammatory microenvironment
